Organism: Streptococcus pneumoniae (strain Taiwan19F-14)

Sub-pathway: L-tryptophan from chorismate
Step 2 of 5: Anthranilate phosphoribosyltransferase, gene trpD (SPT_1738), UniProt C1CT54, EC 2.4.2.18
  N-(5-phospho-beta-D-ribosyl)anthranilate + diphosphate = 5-phospho-alpha-D-ribose 1-diphosphate + anthranilate [RHEA:11768]
  Cofactors: Mg(2+)
  Evidence for the pathway: by sequence model
Step 3 of 5: N-(5'-phosphoribosyl)anthranilate isomerase, gene trpF (SPT_1736), UniProt C1CT52, EC 5.3.1.24
  N-(5-phospho-beta-D-ribosyl)anthranilate = 1-(2-carboxyphenylamino)-1-deoxy-D-ribulose 5-phosphate [RHEA:21540]
  Evidence for the pathway: by sequence model
Step 4 of 5: Indole-3-glycerol phosphate synthase, gene trpC (SPT_1737), UniProt C1CT53, EC 4.1.1.48
  1-(2-carboxyphenylamino)-1-deoxy-D-ribulose 5-phosphate + H(+) = (1S,2R)-1-C-(indol-3-yl)glycerol 3-phosphate + CO2 + H2O [RHEA:23476]
  Evidence for the pathway: by sequence model
Step 5 of 5: Tryptophan synthase alpha chain, gene trpA (SPT_1734), UniProt C1CT50, EC 4.2.1.20
  (1S,2R)-1-C-(indol-3-yl)glycerol 3-phosphate + L-serine = D-glyceraldehyde 3-phosphate + L-tryptophan + H2O [RHEA:10532]
  Function: The alpha subunit is responsible for the aldol cleavage of indoleglycerol phosphate to indole and glyceraldehyde 3-phosphate.
  Evidence for the pathway: by sequence model
Step 5 of 5: Tryptophan synthase beta chain, gene trpB (SPT_1735), UniProt C1CT51, EC 4.2.1.20
  (1S,2R)-1-C-(indol-3-yl)glycerol 3-phosphate + L-serine = D-glyceraldehyde 3-phosphate + L-tryptophan + H2O [RHEA:10532]
  Cofactors: pyridoxal 5'-phosphate
  Evidence for the pathway: by sequence model

Pathway: L-tryptophan biosynthesis (amino-acid biosynthesis) in Streptococcus pneumoniae (strain Taiwan19F-14).
